AGT: pathway-derived functional interactions
Reactome functional interaction network. Organism: Homo sapiens.

- AGT acts on and is inhibited (-) by [activation, inhibition] PTP4A3.
- AGT is acted on by [activation, catalysis] ATP6AP2, REN.
- AGT is acted on by [catalysis, shared input] CYSLTR1, CYSLTR2.
- AGT is acted on by [catalysis] ACE2, ANPEP, CMA1, CPA3, CTSG, CTSZ, ENPEP, MME.
- AGT is acted on by [expression control] CEBPB, EGR1, EP300, GATA1, GATA2, HDAC2, HNF4A, JUND, MAX, MYC, REST, RXRA, SP1, SPI1, TAL1, TCF7L2, YY1.
- AGT is functionally linked, without direction, to [catalysis, inhibition] ACE.
- AGT is functionally linked, without direction, to [same complex, shared input] AGTR2, GNA11, GNA14, GNA15, GNAI1, GNAI2, GNAI3, GNAQ, GNAT3, GNB1, GNG2.
- AGT is inhibited by (-) [inhibition, same complex, shared input] AGTR1.
- AGT is inhibited by (-) [inhibition] GPSM1, GPSM3.